MNXR199587: reaction in the MetaNetX namespace

Reaction: diphosphate (MNXM11) + (pyruvoyl)adenylate (MNXM1559617) = H(+) (MNXM1) + pyruvate (MNXM23) + ATP (MNXM3)
Mass and charge balanced.

The same reaction in each source database:
- MetaCyc RXN-22851: pyruvate + ATP + H+ => (pyruvoyl)adenylate + diphosphate
